Very-long-chain (3R)-3-hydroxyacyl-[acyl-carrier protein] dehydratase 4 (gene PTPLAD2, UniProt Q5VWC8, HMDBP11775, locus 9p21.3); also called 3-hydroxyacyl-CoA dehydratase 4, Protein tyrosine phosphatase-like protein PTPLAD2, Protein-tyrosine phosphatase-like A domain-containing protein 2, HACD4

Organism: Homo sapiens
EC: 4.2.1.134
Specific function: Responsible for the dehydration step in very long-chain fatty acid (VLCFA) synthesis.

Reactions:
A very-long-chain (3R)-3-hydroxyacyl-[acyl-carrier protein] = a very-long-chain trans-2,3-dehydroacyl-[acyl-carrier protein]+ (experimental data)

Associated metabolites:
Water

Gene Ontology:
Biological process: fatty acid biosynthetic process
Cellular component: integral to membrane; endoplasmic reticulum membrane
Molecular function: lyase activity